Caption: Experimental and data analysis workflow. Longitudinally collected blood samples including: C (pre-irradiation), SD1 (day 1 post-irradiation), SD2 (day 2), SD3 (day 3), SD35 (day 35), SD60 (day 60) were collected from 7 NHPs for NextSeq 500 paired-end sequencing analyses and downstream bioinformatics analyses. Differential gene expression and functional pathway analysis were performed for gaining insight into radiation response in the survivors and non-survivors. Figure is created by the author using Microsoft PowerPoint (https://www.microsoft.com/en-us/microsoft-365/powerpoint).
Paper: Transcriptome of rhesus macaque (Macaca mulatta) exposed to total-body irradiation. Yaoxiang Li, et al. Sci Rep. 2021;11:6295. PMC7973550, Figure 1
Pathway figure: Experimental and data analysis workflow
